MNXR171985: reaction in the MetaNetX namespace

Reaction: all-trans-hexaprenol + ATP = all-trans-hexaprenyl phosphate + H(+) + ADP
Mass and charge balanced.
Compounds:
- all-trans-hexaprenol (MNXM1094923; chebi:147321), C30H50O, charge 0, SMILES CC(C)=CCC/C(C)=C/CC/C(C)=C/CC/C(C)=C/CC/C(C)=C/CC/C(C)=C/CO
- ATP (MNXM3; chebi:30616), C10H12N5O13P3, charge -4, SMILES NC1=NC=NC2=C1N=CN2[C@@H]1O[C@H](COP(=O)([O-])OP(=O)([O-])OP(=O)([O-])[O-])[C@@H](O)[C@H]1O
- all-trans-hexaprenyl phosphate (MNXM1094925; chebi:147323), C30H49O4P, charge -2, SMILES CC(C)=CCC/C(C)=C/CC/C(C)=C/CC/C(C)=C/CC/C(C)=C/CC/C(C)=C/COP(=O)([O-])[O-]
- H(+) (MNXM1; mnx:PROTON), H, charge 1, SMILES [H+]
- ADP (MNXM40333; chebi:456216), C10H12N5O10P2, charge -3, SMILES NC1=NC=NC2=C1N=CN2[C@@H]1O[C@H](COP(=O)([O-])OP(=O)([O-])[O-])[C@@H](O)[C@H]1O

The same reaction in each source database:
- Rhea 63472: all-trans-hexaprenol + ATP = all-trans-hexaprenyl phosphate + ADP + H(+)
